Caption: The ANLS (Astrocyte-neuron lactate shuttle) model.
Paper: Ketamine ameliorates depressive-like behaviors in mice through increasing glucose uptake regulated by the ERK/GLUT3 signaling pathway. Xin Ouyang, et al. Sci Rep. 2021;11:18181. PMC8437933, F6
Pathway figure: Ketamine ameliorates depressive-like behaviors in mice through increasing glucose uptake regulated by the ERK/GLUT3 signaling pathway
